hyperforin and adhyperforin biosynthesis

Organisms with evidence: Humulus lupulus
Source: MetaCyc

Steps:
1. isobutanoyl-CoA + 3 malonyl-CoA + 3 H+ => phlorisobutanophenone + 3 CO2 + 4 coenzyme A (EC 2.3.1.156; RXN-7805)
   enzyme: isobutanoyl-CoA synthase, gene not recorded (protein phloroisovalerophenone synthase)
   enzyme: phlorisobutyrophenone synthase [Humulus lupulus], encoded by VPS (O80400)
2. prenyl diphosphate + phlorisobutanophenone => diphosphate + 4-prenylphlorisobutyrophenone + H+ (EC 2.5.1.136; RXN-7812)
   enzyme: phlorisobutyrophenone dimethylallyltransferase [Humulus lupulus], encoded by PT1L (A0A0B5A051); cofactors: Mg2+; located in plastid membrane
   enzyme: phlorisobutyrophenone dimethylallyltransferase, gene not recorded (protein 2-acylphloroglucinol 4-prenyltransferase); activated by Fe2+
3. prenyl diphosphate + 4-prenylphlorisobutyrophenone => diphosphate + deoxycohumulone (EC 2.5.1.137; RXN-7813)
   enzyme: 4-prenylphlorisobutyrophenone 6-prenyltransferase [Humulus lupulus], encoded by PT2 (A0A0B4ZTQ2); cofactors: Mg2+
4. deoxycohumulone + prenyl diphosphate + geranyl diphosphate + H+ => hyperforin + 2 diphosphate (RXN-9135)
   no enzyme is linked to this step in the database
5. isovaleryl-CoA + 3 malonyl-CoA + 3 H+ => phlorisovalerophenone + 3 CO2 + 4 coenzyme A (EC 2.3.1.156; 2.3.1.156-RXN)
   enzyme: isovaleryl-CoA synthase, gene not recorded (protein phloroisovalerophenone synthase)
   enzyme: phlorisovalerophenone synthase [Humulus lupulus], encoded by VPS (O80400)
6. prenyl diphosphate + phlorisovalerophenone => diphosphate + 4-prenylphlorisovalerophenone + H+ (EC 2.5.1.136; RXN-7811)
   enzyme: phlorisovalerophenone prenyltransferase [Humulus lupulus], encoded by PT1L (A0A0B5A051); cofactors: Mg2+; located in plastid membrane
   enzyme: phlorisovalerophenone dimethylallyltransferase, gene not recorded (protein 2-acylphloroglucinol 4-prenyltransferase); activated by Fe2+
7. prenyl diphosphate + 4-prenylphlorisovalerophenone => diphosphate + deoxyhumulone (EC 2.5.1.137; RXN-7810)
   enzyme: 4-prenylphlorisovalerophenone 6-prenyltransferase [Humulus lupulus], encoded by PT2 (A0A0B4ZTQ2); cofactors: Mg2+
8. deoxyhumulone + geranyl diphosphate + prenyl diphosphate + H+ => adhyperforin + 2 diphosphate (RXN-13549)
   no enzyme is linked to this step in the database

Genes (3): VPS, PT1L, PT2

Identifier: PWY-5808
Pathway class: Terpenophenolic Biosynthesis
Expected taxonomic range: Hypericum
